cilium assembly enabled by bicd2b Drer
Organism: Danio rerio
Type: Gene Ontology causal activity model
Gene products: bicd2b

Activities:
1. activity of bicd2b [PMID 41102520]
   is causally upstream of or within cilium assembly [PMID 41102520]

2. activity of bicd2b [PMID 41102520]
   is causally upstream of or within positive regulation of cilium assembly [PMID 41102520]